EC 3.2.1.15: polygalacturonase (BRENDA) (part 2 of 10)
Reaction: Random hydrolysis of (1->4)-alpha-D-galactosiduronic linkages in pectate and other galacturonans

Protein in Solanum lycopersicum: studied in [Schejter 1988, Markovic 1977, Deuel 1958, Zheng 1992, Fachin 2004, Wakabayashi 2003, Verlent 2004, Verlent 2007, Vovk 2007]; Mill. [Sheehy 1987]; polygalacturonase I and II [Pressey 1984, Moshrefi 1983, Pressey 1973b]; varieties Galeon, Malpica, Perfectpeel and Soto [Rodrigo 2006]; cultivar Counter [Tomassen 2007]; Heinz 3402 variety [Terefe 2009]; a variety from Northeast China [Qi 2014]
Natural substrates and products in Solanum lycopersicum: polyuronide + H2O -> ? (polygalacturonase, EC 3.2.1.15 and pectinmethylesterase, EC 3.2.1.11 operate in tandem to degrade methylesterified polyuronides) [Wakabayashi 2003]
Substrates and products in Solanum lycopersicum: polygalacturonate + H2O -> oligogalacturonates [Schejter 1988, Sheehy 1987, Pressey 1984, Moshrefi 1983, Markovic 1977, Pressey 1973b, Deuel 1958, Zheng 1992, Terefe 2009]; pectate + H2O -> ? [Markovic 1977]; polygalacturonate + H2O -> ? [Fachin 2004, Wakabayashi 2003]; polyuronide + H2O -> ? (high molecular mass, low methylesterified, 33%, water-soluble polyuronides from pre-ripe avocado-fruit are partially depolymerized. In contrast, middle molecular mass, highly methylesterified, 74% water-soluble polyuronides from day 2 fruit are largely resistant to the action of the enzyme. Treatment of de-esterified water-soluble polyuronides with the enzyme causes extensive molecular mass downshifts) [Wakabayashi 2003]; polygalacturonate + H2O -> ? (amounts of monomer and small oligomers increase with increasing incubation times, the amount of larger oligomers decreases due to further degradation) [Verlent 2004]; pectin + H2O -> ? (apple pectin) [Verlent 2007]; polygalacturonic acid + H2O -> ? [Verlent 2007, Rodrigo 2006, Tomassen 2007]; pectin + H2O -> galacturonic acid oligomers [Tomassen 2007]
Metals and ions in Solanum lycopersicum: Na+ (maximal activity of polygalacturonase I in presence of 0.2 M NaCl, maximal activation of polygalacturonase II in presence of 0.3 M NaCl. NaCl activates at pH-values below 6) [Pressey 1973b]
Activators (+) in Solanum lycopersicum: polygalacturonase converter (a heat stable cell wall protein binds polygalacturonase II to produce polygalacturonase I) [Pressey 1984]; tomato polygalacturonase activity is influenced indirectly by the presence of active tomato pectinmethylesterase and vice versa during thermal and high-pressure treatment [Verlent 2007]; a 8 kDa protein (ACT) from the PG1 protein complex is capable of converting the gene product PG2 into a more active and heat-stable form, which increases PG-mediated pectin degradation in vitro and stimulates PG-mediated tissue breakdown in planta. Addition of the 8 kDa protein to tomato PG2 causes a 4fold to 5fold increase in activity [Tomassen 2007]
Inhibitors (-) in Solanum lycopersicum: PG1 and PG2 can be inactivated at room temperature in the pressure range of 300-500 MPa [Rodrigo 2006]
KM in Solanum lycopersicum: 0.014 mM for pectate [Markovic 1977]
Specific activity in Solanum lycopersicum: 5.59 µmol/min/mg (crude extract) [Verlent 2007]; 16.87 µmol/min/mg (3.02fold purified enzyme) [Verlent 2007]
Function in Solanum lycopersicum: physiological function (in abscission, the enzyme is responsible for the degradation of the middle lamella and for the loosening of the primary cell wall. Deposition of certain substances, such as xyloglucan and galactan for floral abscission and lignin for fruit, occurs specifically at the abscission zone) [Qi 2014]
Localisation in Solanum lycopersicum: cell wall [Zheng 1992, Qi 2014]; analysis of tissue and cellular localization of the enzyme, detailed overview [Qi 2014]
Source tissue in Solanum lycopersicum: fruit [Pressey 1984, Zheng 1992, Wakabayashi 2003]; fruit (red ripe tomatoes) [Verlent 2007]; fruit (ripe tomato. Varieties Galeon and Soto have about 50% of each enzyme, whereas Malpica and Perfectpeel contain more PG1 than PG2) [Rodrigo 2006]; fruit (ripe tomato) [Vovk 2007]; fruit (high activity of PG2 in ripe tomato fruit pericarp tissue) [Tomassen 2007]; fruit juice [Terefe 2009]; analysis of tissue and cellular localization of the enzyme, detailed overview [Qi 2014]; plant pedicel (this zone contains several layers of small and regular cells with dense cytoplasm, enzyme expression at proximal and distal sides) [Qi 2014]
Post-translational modification in Solanum lycopersicum: glycoprotein (polygalacturonase I and II are glycoproteins. Polygalacturonase II contains 4.6% neutral hexoses and 1.5% amino sugars. There are eight D-mannose, two L-fucose, two D-xylose and three N-acetylglucosamine residues per mol) [Moshrefi 1983]; proteolytic modification (the beta-subunit of isoenzyme 1 is encoded as a 69000 Da precursor protein containing a signal sequence and two propeptide domains) [Zheng 1992]
Subunits in Solanum lycopersicum: x * 40279, calculation from nucleotide sequence [Sheehy 1987]; 2 polypeptide chains, MW 47500 and 41400 detected by SDS-PAGE of polygalacturonase I, a single polypeptide of 47500 Da is detected by SDS-PAGE of polygalacturonase II [Moshrefi 1983]; x * 42000, PG1 and PG2, SDS-PAGE [Fachin 2004]; 43000, SDS-PAGE, 43700, Maldi-Tof-spec analysis, PG1 and PG2 [Rodrigo 2006]; 1 * 45000, SDS-PAGE, PG2 [Tomassen 2007]
Molecular weight in Solanum lycopersicum: 40279 Da (x * 40279, calculation from nucleotide sequence) [Sheehy 1987]; 105000 Da (gel filtration) [Pressey 1984]; 45700 Da (polygalacturonase II, gel filtration) [Moshrefi 1983]; 199500 Da (polygalacturonase I, gel filtration) [Moshrefi 1983]; 48000 Da (gel filtration) [Markovic 1977]; 51400 Da (equilibrium sedimentation) [Markovic 1977]; 44000 Da (polygalacturonase I, gel filtration) [Pressey 1973b]; 84000 Da (polygalacturonase I, gel filtration) [Pressey 1973b]; 42000 Da (x * 42000, PG1 and PG2, SDS-PAGE) [Fachin 2004]; 43000 Da (43000, SDS-PAGE, 43700, Maldi-Tof-spec analysis, PG1 and PG2) [Rodrigo 2006]; 45000 Da (1 * 45000, SDS-PAGE, PG2) [Tomassen 2007]; 100000 Da (gel filtration, PG1) [Tomassen 2007]
pH optimum in Solanum lycopersicum: 4.5 [Schejter 1988, Markovic 1977]; 4.5 (hydrolysis of pectic acid) [Pressey 1973b]; 4.4 (optimal pH for activity of purified tomato PG in presence of highly esterified pectin and purified tomato pectinmethylesterase at atmospheric pressure) [Verlent 2007]
Temperature optimum in Solanum lycopersicum: 55-60 °C (in presence of polygalacturonic acid, at atmospheric pressure) [Verlent 2004]; 50 °C (optimal temperature for activity of purified tomato PG in presence of highly esterified pectin and purified tomato pectinmethylesterase at atmospheric pressure) [Verlent 2007]
pI in Solanum lycopersicum: 4.6-4.7 (above, PG1 and PG2) [Fachin 2004]
pH stability in Solanum lycopersicum: 4.3 (polygalacturonase I is most stable at) [Pressey 1973b]; 5.6 (polygalacturonase II is most stable at) [Pressey 1973b]
Thermal stability in Solanum lycopersicum: 65 °C (polygalacturonase II, complete inactivation after 5 min) [Pressey 1984, Pressey 1973b]; 57 °C (50% inactivation after 5 min, polygalacturonase II) [Pressey 1973b]; 78 °C (50% inactivation after 5 min, polygalacturonase I) [Pressey 1973b]; 90 °C (complete inactivation of polygalacturonase II after 5 min) [Pressey 1973b]; thermal and high-pressure inactivation kinetics of purified PG2 at pH 4.4 [Fachin 2004]; 50 °C (5 min, PG2 and PG1 are stable) [Fachin 2004]; 55 °C (5 min, PG1 is stable, PG2 loses about 35% of its activity) [Fachin 2004]; 60 °C (5 min, complete loss of activity of enzyme form PG2, about 5% loss of activity of enzyme form PG1) [Fachin 2004]; inactivation at around 55°C corresponds to PG2 and at around 80°C corresponds to PG1. After 5 min at 90°C almost complete inactivation [Rodrigo 2006]; 50-75 °C (thermal treatment at 50°C does not have a significant effect on the activity of polygalacturonase in tomato juice, at temperatures between 50 and 75°C, thermal treatment results in partial enzyme inactivation, isoform PG2 is heat-labile and is totally inactivated after a 5 min treatment at 65°C. Thermosonication enhances the inactivation kinetics of isoform PG2 4fold at 60°C while the enhancement decreases to 2.3fold at 75°C) [Terefe 2009]
Stability in Solanum lycopersicum: PG1 and PG2 are stable up to 300 MPa for 15 min at 25°C, nearly complete inactivation at 500 MPa. Thermal and high-pressure inactivation kinetics of purified PG2 at pH 4.4. High pressure processing is an alternative to inactivate the enzyme without the need for applying high temperatures [Fachin 2004]; ultrasound treatment causes inactivation of polygalacturonase in the temperature range 50-75°C, while at 50°C only the labile PG fraction (isoform PG 2) is inactivated [Terefe 2009]
Purification in Solanum lycopersicum: beta-subunit of isoenzyme 1 [Zheng 1992]; PG2 [Fachin 2004]; 3.02fold [Verlent 2007]; by cation exchange chromatography [Rodrigo 2006]; cation-exchange chromatographic procedure for resolution between the salt-independent pectin methylesterase and PG fraction, followed by separation between PG1 and PG2. Final separation of PG1 and PG2 by addition of acetonitrile in the mobile phase is essential. Only a Convective Interaction Media carboxymethyl disk gives satisfactory results in this step for the isolation of PG1 [Vovk 2007]; by gel filtration [Tomassen 2007]
Application in Solanum lycopersicum: food industry (to preserve or improve rheological properties of tomato based products, the combination of 40°C and 400MPa represents an optimal condition to reduce tomato PG activity while maintaining sufficient pectinmethylesterase activity) [Verlent 2007]; food industry (high pressure processing can be used for selective inactivation of PG in tomato processing while keeping pectinmethylesterase intact) [Rodrigo 2006]
Names used in Solanum lycopersicum: PG1 [Fachin 2004, Rodrigo 2006, Vovk 2007, Tomassen 2007]; PG2 [Fachin 2004, Verlent 2007, Rodrigo 2006, Vovk 2007, Tomassen 2007]; endo-polygalacturonase [Vovk 2007]; endopolygalacturonase [Terefe 2009]; PG1 (isoform) [Terefe 2009]; PG2 (isoform) [Terefe 2009]

Protein in Penicillium oxalicum: isolated from acidic wastewater sample (pH 3.0) collected from a tin mine in Yunnan province, China [Tu 2014]; A0A1B1MQM8 [Cheng 2017, Cheng 2016]
Natural substrates and products in Penicillium oxalicum: the enzyme is a bifunctional protein that has both pectin methylesterase, EC 3.1.1.11, and polygalacturonase activities, EC 3.2.1.15 and EC 3.2.1.67, the ratio of pectin methylesterase activity to polygalacturonase activity is about 1:4 [Tu 2014]
Substrates and products in Penicillium oxalicum: pectin + H2O -> ? (citrus pectin) [Tu 2014]; polygalacturonic acid + H2O -> ? [Tu 2014]; apple pectin + H2O -> ? [Cheng 2017]; citrus pectin + H2O -> ? [Cheng 2017]; polygalacturonate + H2O -> oligogalacturonates (highest activity) [Cheng 2017]; apple pectin + H2O -> ? (8% activity compared to polygalacturonate) [Cheng 2016]; citrus pectin + H2O -> ? (28.6% activity compared to polygalacturonate) [Cheng 2016]; no activity with carboxymethyl cellulose and xylan [Cheng 2016]; polygalacturonate + H2O -> oligogalacturonates (100% activity) [Cheng 2016]
Metals and ions in Penicillium oxalicum: Co2+ (107.7 activity at 1 mM) [Cheng 2017]; the enzyme is not siginificantly influenced by Ba2+, Ca2+, Fe2+, K+, Mg2+, Na+, and Zn2+ [Cheng 2017]; Ba2+ (104.1% activity at 1 mM) [Cheng 2016]; not affected by K+ [Cheng 2016]; Na+ (110.1% activity at 1 mM) [Cheng 2016]
Inhibitors (-) in Penicillium oxalicum: 2-mercaptoethanol (slight inhibition) [Tu 2014]; Ag+ (strong inhibition) [Tu 2014]; Ca2+ [Tu 2014]; Co2+ [Tu 2014]; Cr3+ [Tu 2014]; Cu2+ [Tu 2014]; EDTA [Tu 2014]; Fe3+ (slight inhibition) [Tu 2014]; K+ [Tu 2014]; Li+ [Tu 2014]; Mg2+ [Tu 2014]; Mn2+ (slight inhibition) [Tu 2014]; Na+ [Tu 2014]; Ni2+ [Tu 2014]; Pb2+ (strong inhibition) [Tu 2014]; SDS [Tu 2014]; Zn2+ [Tu 2014]; Cu2+ (19.7% residual activity at 2 mM) [Cheng 2017]; Mn2+ (56.9% residual activity at 2 mM) [Cheng 2017]; Ca2+ (71.7% residual activity at 2 mM) [Cheng 2016]; Co2+ (70.6% residual activity at 2 mM) [Cheng 2016]; Cu2+ (10.3% residual activity at 2 mM) [Cheng 2016]; Fe2+ (91% residual activity at 2 mM) [Cheng 2016]; Mg2+ (96.5% residual activity at 2 mM) [Cheng 2016]; Mn2+ (40.4% residual activity at 2 mM) [Cheng 2016]; not inhibited by Tween-20, Tween-80, and Triton X-100 [Cheng 2016]; SDS (30.2% residual activity at 20 mM) [Cheng 2016]; Zn2+ (77.4% residual activity at 2 mM) [Cheng 2016]
KM in Penicillium oxalicum: 1.04 mg/ml for the recombinant wild-type full-length enzyme with pectin at pH 5.0, 50°C, 1.79 mg/ml for recombinant wild-type full-length enzyme with polygalacturonic acid at pH 5.0, 50°C, and 1.26 mg/ml for recombinant catalytic polygalacturonase domain with polygalacturonic acid at pH 5.0, 50°C [Tu 2014]
kcat in Penicillium oxalicum: 552.3 s-1 for Pectin (pH 5.0, 50°C, recombinant wild-type full-length enzyme) [Tu 2014]; 2022 s-1 for polygalacturonic acid (pH 5.0, 50°C, recombinant catalytic polygalacturonase domain) [Tu 2014]; 4068 s-1 for polygalacturonic acid (pH 5.0, 50°C, recombinant wild-type full-length enzyme) [Tu 2014]
Function in Penicillium oxalicum: evolution (the enzyme belongs to the glycoside hydrolase family GH28) [Tu 2014]; the multimodular enzyme consists of an N-terminal catalytic domain of pectin methylesterase, a Thr/Ser-rich linker region, and a C-terminal catalytic domain of polygalacturonase [Tu 2014]
Post-translational modification in Penicillium oxalicum: glycoprotein (N-glycosylation, deglycosylation by endo-beta-N-acetylglucosaminidase H) [Tu 2014]
Subunits in Penicillium oxalicum: the enzyme consists of an N-terminal catalytic domain of pectin methylesterase, a Thr/Ser-rich linker region, and a C-terminal catalytic domain of polygalacturonase [Tu 2014]; x * 37000, SDS-PAGE [Cheng 2017]; x * 37320, calculated from amino acid sequence [Cheng 2017]; x * 40000, SDS-PAGE [Cheng 2016]
pH optimum in Penicillium oxalicum: 5 [Tu 2014, Cheng 2016]; 5.5 [Cheng 2017]
pH range in Penicillium oxalicum: 3-6 (activity range, profile overview) [Tu 2014]; 4.5-6 (more than 50% activity between pH 4.5 and 6.0) [Cheng 2017]; 2.2-7 (when tested against pectins, the enzyme shows activity over a broad acidic pH range with more than 15% activity at pH 2.2-6.0 towards citrus pectin; and more than 26.6% activity at pH 2.2-7.0 towards apple pectin) [Cheng 2016]
Temperature optimum in Penicillium oxalicum: 50 °C [Tu 2014]; 55 °C [Cheng 2017]; 60-70 °C [Cheng 2016]
Temperature range in Penicillium oxalicum: 30-60 °C (activity range, profile overview) [Tu 2014]; 40-60 °C (more than 50% activity between 40 and 60°C, less than 20% activity at 65°C and above) [Cheng 2017]; 40-80 °C (more than 60% activity between 40 and 80°C with pectins as substrate) [Cheng 2016]
pH stability in Penicillium oxalicum: 3 (purified recombinant wild-type full-length enzyme and catalytic domain of polygalacturonase, 37°C, loss of 50% activity after 1 h) [Tu 2014]; 3.5-6 (purified recombinant wild-type full-length enzyme and catalytic domain of polygalacturonase, 37°C, completely stable at) [Tu 2014]; 8 (purified recombinant wild-type full-length enzyme and catalytic domain of polygalacturonase, 37°C, inactivation after 1 h) [Tu 2014]; 3-10 (the enzyme retains more than 80% enzyme activity at pH 3.0-10.0 when it is incubated at 25°C for 1 h, while it retains more than 80% enzyme activity at pH 4.0-6.0 when it is incubated at 25°C for 24 h) [Cheng 2017]; 2-7 (the enzyme remains stable after 1 h at pH 2.0-7.0) [Cheng 2016]
Thermal stability in Penicillium oxalicum: 60 °C (purified recombinant proteins, pH 5.0, the wild-type full-length enzyme is completely stable up to, the catalytic domain of polygalacturonase loses 30% within 1 h) [Tu 2014]; 45 °C (the enzyme retains more than 90% of the initial activity after incubation at 45°C for 1 h) [Cheng 2017]; 40-60 °C (the enzyme retains 100%, 100%, 80% and 30% activity after 1 h at 40°C, 50°C, 55°C, and 60°C, respectively) [Cheng 2016]
Cloning in Penicillium oxalicum: recombinant expression of the wild-type full-length enzyme and its catalytic domain of polygalacturonase in Pichia pastoris strain GS115 [Tu 2014]; expressed in Pichia pastoris [Cheng 2017]
Purification in Penicillium oxalicum: recombinant wild-type full-length enzyme and isolated catalytic polygalacturonase domain from Pichia pastoris strain GS115 by ultrafiltration, gel filtration, and anion exchange chromatography, followed by deglycosylation of the proteins by endo-beta-N-acetylglucosaminidase H [Tu 2014]; Superdex 75 gel filtration [Cheng 2017]; ammonium sulfate precipitation, phenyl Sepharose column chromatography, Q Sepharose column chromatography and Superdex 75 gel filtration [Cheng 2016]
Application in Penicillium oxalicum: food industry (the enzyme significantly reduces the viscosities and improves the yields of fruit juices from banana, plantain, papaya, pitaya and mango) [Cheng 2017]; food industry (the enzyme significantly reduces the viscosity and increases the light transmittance of papaya pulp, and increases the recovery of the papaya extraction) [Cheng 2016]
Names used in Penicillium oxalicum: endo-PG [Cheng 2017]; endo-polygalacturonase [Cheng 2017, Cheng 2016]; EnPG28A [Cheng 2017]; EPG [Cheng 2016]; EPG4 [Cheng 2016]

Protein in Fusarium verticillioides: studied in [Cervone 1987, Deuel 1958, Caprari 1996, Bonnin 2001, Bonnin 2002, Niture 2001, Niture 2004, Benedetti 2013]
Substrates and products in Fusarium verticillioides: polygalacturonate + H2O -> oligogalacturonates [Cervone 1987, Deuel 1958, Caprari 1996]; maceration of potato medullary tissue disks [Caprari 1996]; alpha-D-galacturonosyl-(1,4)-O-alpha-D-galacturonosyl-(1,4)-O-alpha-D-galacturonate + H2O -> alpha-D-galacturonosyl-(1,4)-O-alpha-D-galacturonate + galacturonate [Bonnin 2001]; alpha-D-galacturonosyl-(1,4)-O-alpha-D-galacturonosyl-(1,4)-O-alpha-D-galacturonosyl-(1,4)-O-alpha-D-galacturonate + H2O -> alpha-D-galacturonosyl-(1,4)-O-alpha-D-galacturonosyl-(1,4)-O-alpha-D-galacturonate + galacturonate [Bonnin 2001]; alpha-D-galacturonosyl-(1,4)-O-alpha-D-galacturonosyl-(1,4)-O-alpha-D-galacturonosyl-(1,4)-O-alpha-D-galacturonosyl-(1,4)-O-alpha-D-galacturonate + H2O -> alpha-D-galacturonosyl-(1,4)-O-alpha-D-galacturonosyl-(1,4)-O-alpha-D-galacturonosyl-(1,4)-O-alpha-D-galacturonate + alpha-D-galacturonosyl-(1,4)-O-alpha-D-galacturonosyl-(1,4)-O-alpha-D-galacturonate + alpha-D-galacturonosyl-(1,4)-O-alpha-D-galacturonate + galacturonate (product: no production of pentagalacturonate) [Bonnin 2001]; alpha-D-galacturonosyl-(1,4)-O-alpha-D-galacturonosyl-(1,4)-O-alpha-D-galacturonosyl-(1,4)-O-alpha-D-galacturonosyl-(1,4)-O-alpha-D-galacturonosyl-(1,4)-O-alpha-D-galacturonate + H2O -> alpha-D-galacturonosyl-(1,4)-O-alpha-D-galacturonosyl-(1,4)-O-alpha-D-galacturonosyl-(1,4)-O-alpha-D-galacturonate + alpha-D-galacturonosyl-(1,4)-O-alpha-D-galacturonosyl-(1,4)-O-alpha-D-galacturonate + alpha-D-galacturonosyl-(1,4)-O-alpha-D-galacturonate + galacturonate [Bonnin 2001]; alpha-D-galacturonosyl-(1,4)-O-alpha-D-galacturonosyl-(1,4)-O-alpha-D-galacturonosyl-(1,4)-O-alpha-D-galacturonosyl-(1,4)-O-alpha-D-galacturonosyl-(1,4)-O-alpha-D-galacturonosyl-(1,4)-O-alpha-D-galacturonate + H2O -> alpha-D-galacturonosyl-(1,4)-O-alpha-D-galacturonate + galacturonate (product: 59.3% alpha-D-galacturonosyl-(1,4)-O-alpha-D-galacturonate + 38.7% galacturonate) [Bonnin 2001]; no activity with alpha-D-galacturonosyl-(1,4)-O-alpha-D-galacturonate [Bonnin 2001]; pectin + H2O -> ? (the enzyme hydrolyses the linkages between two galacturonic acid residues according to a multi-chain mechanism, at least at the early stage of the reaction. The enzyme is able to accomodate methylated galacturonic acid in its active site, but the methyl-esterification negatively affects the affinity of the enzyme) [Bonnin 2002]; polygalacturonate + H2O -> ? [Niture 2001, Niture 2004]
Inhibitors (-) in Fusarium verticillioides: polygalacturonase-inhibiting protein (from Phaseolus vulgaris, purification of the inhibitor from hypocotyl) [Cervone 1987]; 1-ethyl-3-(3-dimethylaminopropyl) carbodiimide (50 mM, 70% inhibition) [Niture 2001]; 2,3-Butanedione (10 mM, 90% inhibition) [Niture 2001]; 2-Hydroxy-5-nitrobenzylbromide (10 mM, complete inhibition) [Niture 2001]; diethyl dicarbonate (5 mM, complete inhibition) [Niture 2001]; gluconic acid delta-lactone (compeptitive) [Niture 2001]; N-bromosuccinimide (1 mM, complete inhibition) [Niture 2001]; p-nitrophenylglyoxal (5 mM, complete inhibition) [Niture 2001]; Phenylglyoxal (5 mM, complete inhibition) [Niture 2001]; inability of the enzyme from Fusarium phyllophilum to be inhibited by polygalacturonase-inhibiting protein 2, PGIP2, from Phaseolus vulgaris pv. Pinto and recombinatly expressed in Pichia pastoris X33, or any other polygalacturonase-inhibiting protein, small angle X-ray scattering interaction analysis of structural basis, overview [Benedetti 2013]
Ki in Fusarium verticillioides: 28 mM for gluconic acid delta-lactone (pH 4.8, 45°C) [Niture 2001]
KM in Fusarium verticillioides: the KM-value for homogalacturonan is 0.16 mg/ml [Bonnin 2001]; 0.000016 mM for alpha-D-galacturonosyl-(1,4)-O-alpha-D-galacturonosyl-(1,4)-O-alpha-D-galacturonosyl-(1,4)-O-alpha-D-galacturonosyl-(1,4)-O-alpha-D-galacturonosyl-(1,4)-O-alpha-D-galacturonosyl-(1,4)-O-alpha-D-galacturonate [Bonnin 2001]; 0.000023 mM for alpha-D-galacturonosyl-(1,4)-O-alpha-D-galacturonosyl-(1,4)-O-alpha-D-galacturonosyl-(1,4)-O-alpha-D-galacturonosyl-(1,4)-O-alpha-D-galacturonosyl-(1,4)-O-alpha-D-galacturonate [Bonnin 2001]; 0.000052 mM for alpha-D-galacturonosyl-(1,4)-O-alpha-D-galacturonosyl-(1,4)-O-alpha-D-galacturonosyl-(1,4)-O-alpha-D-galacturonosyl-(1,4)-O-alpha-D-galacturonate [Bonnin 2001]; 0.000064 mM for alpha-D-galacturonosyl-(1,4)-O-alpha-D-galacturonosyl-(1,4)-O-alpha-D-galacturonosyl-(1,4)-O-alpha-D-galacturonate [Bonnin 2001]; 0.000071 mM for alpha-D-galacturonosyl-(1,4)-O-alpha-D-galacturonosyl-(1,4)-O-alpha-D-galacturonate [Bonnin 2001]; KM-value for polygalacturonate is 0.12 mg/ml, at pH 4.8, 45°C [Niture 2001]; Km-value for polygalacturonate is 0.166 mg/ml [Niture 2004]
kcat in Fusarium verticillioides: the turnover number for homogalacturonan is 104 per sec [Bonnin 2001]; 21.6 s-1 for alpha-D-galacturonosyl-(1,4)-O-alpha-D-galacturonosyl-(1,4)-O-alpha-D-galacturonate [Bonnin 2001]; 24.7 s-1 for alpha-D-galacturonosyl-(1,4)-O-alpha-D-galacturonosyl-(1,4)-O-alpha-D-galacturonosyl-(1,4)-O-alpha-D-galacturonate [Bonnin 2001]; 81.1 s-1 for alpha-D-galacturonosyl-(1,4)-O-alpha-D-galacturonosyl-(1,4)-O-alpha-D-galacturonosyl-(1,4)-O-alpha-D-galacturonosyl-(1,4)-O-alpha-D-galacturonate [Bonnin 2001]; 106.3 s-1 for alpha-D-galacturonosyl-(1,4)-O-alpha-D-galacturonosyl-(1,4)-O-alpha-D-galacturonosyl-(1,4)-O-alpha-D-galacturonosyl-(1,4)-O-alpha-D-galacturonosyl-(1,4)-O-alpha-D-galacturonate [Bonnin 2001]; 122.5 s-1 for alpha-D-galacturonosyl-(1,4)-O-alpha-D-galacturonosyl-(1,4)-O-alpha-D-galacturonosyl-(1,4)-O-alpha-D-galacturonosyl-(1,4)-O-alpha-D-galacturonosyl-(1,4)-O-alpha-D-galacturonosyl-(1,4)-O-alpha-D-galacturonate [Bonnin 2001]; 70 s-1 for Polygalacturonate (pH 4.8, 45°C) [Niture 2001]; 6.7 s-1 for Polygalacturonate (pH 5.0, 40°C) [Niture 2004]
Specific activity in Fusarium verticillioides: 178.6 µmol/min/mg [Niture 2001]; 18.66 µmol/min/mg [Niture 2004]
Localisation in Fusarium verticillioides: extracellular [Niture 2001, Niture 2004]
Source tissue in Fusarium verticillioides: culture medium (of transformed Saccharomyces cerevisae) [Bonnin 2001]; culture medium [Niture 2004]; culture medium (semi-solid) [Niture 2004]
Post-translational modification in Fusarium verticillioides: glycoprotein (carbohydrate content is 4%) [Niture 2001]; glycoprotein (contains 8.6% carbohydrate) [Niture 2004]
Variants in Fusarium verticillioides: H234K (enzymatic activity is abolished) [Caprari 1996]; S237G (activity is reduced to 48% of the wild-type activity) [Caprari 1996]; S240G (activity is reduced to 6% of the wild-type activity) [Caprari 1996]; L303E (site-directed mutagenesis) [Benedetti 2013]; T274A (site-directed mutagenesis) [Benedetti 2013]
Subunits in Fusarium verticillioides: one major and three minor bands are reveald by SDS-PAGE, with MW of 49000 Da, 46000 Da, 42000 Da and 39000 Da, heterogeneity due to different degrees of glycosylation [Bonnin 2001]; x * 38000, SDS-PAGE [Niture 2001]; x * 30600, SDS-PAGE [Niture 2004]; monomer (1 * 30600, SDS-PAGE) [Niture 2004]
Molecular weight in Fusarium verticillioides: 38000 Da (x * 38000, SDS-PAGE) [Niture 2001]; 30200 Da (gel filtration) [Niture 2004]; 30600 Da (1 * 30600, SDS-PAGE) [Niture 2004]; 30600 Da (x * 30600, SDS-PAGE) [Niture 2004]
pH optimum in Fusarium verticillioides: 4 [Caprari 1996]; 4.8 [Niture 2001]; 5.3 [Niture 2004]
Temperature optimum in Fusarium verticillioides: 40 °C [Niture 2004]
pI in Fusarium verticillioides: 6.9 [Niture 2001]; 8.6 [Niture 2004]
Cloning in Fusarium verticillioides: cloned into the Escherichia coli/yeast shuttle vector Yepsec1 for secretion in Saccharomyces cerevisiae [Caprari 1996]; cloning in Escherichia coli strain TOP10F, expression in Pichia pastoris strain X-33 and secretion to the culture medium [Benedetti 2013]
Purification in Fusarium verticillioides: recombinant extracellular enzyme from Pichia pastoris strain X-33 culture medium by ultrafiltration and dialysis, anion and cation exchange chromatography, dialysis, and hydrophobic interaction chromatography [Benedetti 2013]
Names used in Fusarium verticillioides: PG [Bonnin 2001, Bonnin 2002]; endo-polygalacturonase [Niture 2001]; PG II [Niture 2004]; polygalacturonase II [Niture 2004]; FgPG [Benedetti 2013]

References:
[Schejter 1988] Schejter, A.; Marcus, L. Isozymes of pectinesterase and polygalacturonase from Botrytis cinerea Pers. (1988), Methods Enzymol., 161, 366-373.
[Cervone 1987] Cervone, F.; de Lorenzo, G.; Degra, L.; Salvi, G.; Bergami, M. Purification and characterization of a polygalacturonase-inhibiting protein from Phaseolus vulgaris L. (1987), Plant Physiol., 85, 631-637.
[Sheehy 1987] Sheehy, R.E.; Pearson, J.; Brady, C.J.; Hiatt, W.R. Molecular characterization of tomato fruit polygalacturonase (1987), Mol. Gen. Genet., 208, 30-36.
[Pressey 1984] Pressey, R. Purification and characterization of tomato polygalacturonase converter (1984), Eur. J. Biochem., 144, 217-221.
[Moshrefi 1983] Moshrefi, M.; Luh, B.S. Carbohydrate composition and electrophoretic properties of tomato polygalacturonase isoenzymes (1983), Eur. J. Biochem., 135, 511-514.
[Markovic 1977] Markovic, O.; Slezarik, A. Isolation and characterization of one form of tomato endo-D-galacturonase (1977), Collect. Czech. Chem. Commun., 42, 173-179.
[Pressey 1973b] Pressey, R.; Avants, J.K. Two forms of polygalacturonase in tomatoes (1973), Biochim. Biophys. Acta, 309, 363-369.
[Deuel 1958] Deuel, H.; Stutz, E. Pectic substances and pectic enzymes (1958), Adv. Enzymol. Relat. Subj. Biochem., 20, 341-382.
[Zheng 1992] Zheng, L.; Heupel, R.C.; dellaPenna, D. The beta subunit of tomato fruit polygalacturonase isoenzyme 1: isolation, characterization, and identification of unique structural features (1992), Plant Cell, 4, 1147-1156.
[Caprari 1996] Caprari, C.; Mattei, B.; Basile, M.L.; Salvi, G.; Crescenzi, V.; de Lorenzo, G.; Cervone, F. Mutagenesis of endopolygalacturonase from Fusarium moniliforme: histidine residue 234 is critical for enzymatic and macerating activities and not for binding to polygalacturonase-inhibiting protein (PIGIP) (1996), Mol. Plant Microbe Interact., 9, 617-624.
[Bonnin 2001] Bonnin, E.; Le Goff, A.; Korner, R.; Van Alebeek, G.W.; Christensen, T.M.; Voragen, A.G.; Roepstorff, P.; Caprari, C.; Thibault, J. Study of the mode of action of endopolygalacturonase from Fusarium moniliforme (2001), Biochim. Biophys. Acta, 1526, 301-309.
[Bonnin 2002] Bonnin, E.; Le Goff, A.; Korner, R.; Vigouroux, J.; Roepstorff, P.; Thibault, J.F. Hydrolysis of pectins with different degrees and patterns of methylation by the endopolygalacturonase of Fusarium moniliforme (2002), Biochim. Biophys. Acta, 1596, 83-94.
[Niture 2001] Niture, S.K.; Pant, A.; Kumar, A.R. Active site characterization of the single endo-polygalacturonase produced by Fusarium moniliforme NCIM 1276 (2001), Eur. J. Biochem., 268, 832-840.
[Fachin 2004] Fachin, D.; Smout, C.; Verlent, I.; Ly Nguyen, B.; Van Loey, A.M.; Hendrickx, M.E. Inactivation kinetics of purified tomato polygalacturonase by thermal and high-pressure processing (2004), J. Agric. Food Chem., 52, 2697-2703.
[Wakabayashi 2003] Wakabayashi, K.; Hoson, T.; Huber, D.J. Methyl de-esterification as a major factor regulating the extent of pectin depolymerization during fruit ripening: A comparison of the action of avocado (Persea americana) and tomato (Lycopersicon esculentum) polygalacturonases (2003), J. Plant Physiol., 160, 667-673.
[Verlent 2004] Verlent, I.; van Loey, A.; Smout, C.; Duvetter, T.; Hendrickx, M.E. Purified tomato polygalacturonase activity during thermal and high-pressure treatment (2004), Biotechnol. Bioeng., 86, 63-71.
[Niture 2004] Niture, S.K.; Pant, A. Purification and biochemical characterization of polygalacturonase II produced in semi-solid medium by a strain of Fusarium moniliforme (2004), Microbiol. Res., 159, 305-314.
[Verlent 2007] Verlent, I.; Hendrickx, M.; Verbeyst, L.; Van Loey, A. Effect of temperature and pressure on the combined action of purified tomato pectinmethylesterase and polygalacturonase in presence of pectin (2007), Enzyme Microb. Technol., 40, 1141-1146.
[Rodrigo 2006] Rodrigo, D.; Cortes, C.; Clynen, E.; Schoofs, L.; Van Loey, A.; Hendrickx, M. Thermal and high-pressure stability of purified polygalacturonase and pectinmethylesterase from four different tomato processing varieties (2006), Food Res. Int., 39, 440-448.
[Vovk 2007] Vovk, I.; Simonovska, B. Isolation of tomato pectin methylesterase and polygalacturonase on monolithic columns (2007), J. Chromatogr. A, 1144, 90-96.
[Tomassen 2007] Tomassen, M.M.; Barrett, D.M.; van der Valk, H.C.; Woltering, E.J. Isolation and characterization of a tomato non-specific lipid transfer protein involved in polygalacturonase-mediated pectin degradation (2007), J. Exp. Bot., 58, 1151-1160.
[Terefe 2009] Terefe, N.; Gamage, M.; Vilkhu, K.; Simons, L.; Mawson, R.; Versteeg, C. The kinetics of inactivation of pectin methylesterase and polygalacturonase in tomato juice by thermosonication (2009), Food Chem., 117, 20-27.
[Tu 2014] Tu, T.; Bai, Y.; Luo, H.; Ma, R.; Wang, Y.; Shi, P.; Yang, P.; Meng, K.; Yao, B. A novel bifunctional pectinase from Penicillium oxalicum SX6 with separate pectin methylesterase and polygalacturonase catalytic domains (2014), Appl. Microbiol. Biotechnol., 98, 5019-5028.
[Benedetti 2013] Benedetti, M.; Andreani, F.; Leggio, C.; Galantini, L.; Di Matteo, A.; Pavel, N.V.; De Lorenzo, G.; Cervone, F.; Federici, L.; Sicilia, F. A single amino-acid substitution allows endo-polygalacturonase of Fusarium verticillioides to acquire recognition by PGIP2 from Phaseolus vulgaris (2013), PLoS ONE, 8, e80610.
[Qi 2014] Qi, M.F.; Xu, T.; Chen, W.Z.; Li, T.L. Ultrastructural localization of polygalacturonase in ethylene-stimulated abscission of tomato pedicel explants (2014), ScientificWorldJournal, 2014, 389896.
[Cheng 2017] Cheng, Z.; Chen, D.; Wang, Q.; Xian, L.; Lu, B.; Wei, Y.; Tang, H.; Lu, Z.; Zhu, Q.; Chen, Y.; Huang, R. Identification of an acidic endo-polygalacturonase from Penicillium oxalicum CZ1028 and its broad use in major tropical and subtropical fruit juices production (2017), J. Biosci. Bioeng., 123, 665-672 .
[Cheng 2016] Cheng, Z.; Chen, D.; Lu, B.; Wei, Y.; Xian, L.; Li, Y.; Luo, Z.; Huang, R. A novel acid-stable endo-polygalacturonase from Penicillium oxalicum CZ1028 purification, characterization, and application in the beverage industry (2016), J. Microbiol. Biotechnol., 26, 989-998 .